1-pentyl-1H-indole-3-carboxylic acid 8-quinolinyl ester
Mus musculus, Comparative Toxicogenomics Database, MeSH C000590832

Effects on cell and tissue processes:
- 1-pentyl-1H-indole-3-carboxylic acid 8-quinolinyl ester results in decreased locomotory behavior (PMID 28087785)
- 1-pentyl-1H-indole-3-carboxylic acid 8-quinolinyl ester results in decreased response to heat, in Tail (PMID 28087785)
- 1-pentyl-1H-indole-3-carboxylic acid 8-quinolinyl ester results in decreased temperature homeostasis, in Rectum (PMID 28087785)
